SNAI3: pathway-derived functional interactions
Reactome functional interaction network. Organism: Homo sapiens.

SNAI3 is acted on by [expression control] EP300, SPI1.
SNAI3 is inhibited by (-) [inhibition] HDAC1, MTA3.